Disease: Paul-Chao neurodevelopmental syndrome
KEGG disease H02911
Category: Congenital malformation

Paul-Chao neurodevelopmental syndrome (NEDPACH) is a rare syndrome characterized by developmental delay, intellectual disability, hypotonia, autism, and epilepsy. It has been reported that mutations in PPFIA3 cause this syndrome. PPFIA3 encodes the protein-tyrosine phosphatase, which is a member of the liprin family involved in synapse formation and function, synaptic vesicle transport, and presynaptic active zone assembly.

Genes
- PPFIA3 (PPFI scaffold protein A3)

Pathways
- IGSF CAM signaling (hsa04517)

Networks
- IgSF CAM signaling (nt06546)

Classification
- Human diseases in ICD-11 classification > 20 Developmental anomalies > LD90  Conditions with disorders of intellectual development as a relevant clinical feature
- Pathway-based classification of diseases > Cellular processes > nt06546  IgSF CAM signaling

Cross-references
- ICD-11: LD90.Y
- OMIM: 621122

References
- Paul MS et al. A syndromic neurodevelopmental disorder caused by rare variants in PPFIA3. Am J Hum Genet 111:96-118 (2024) doi:10.1016/j.ajhg.2023.12.004
- Paul MS et al. Rare variants in PPFIA3 cause delayed development, intellectual disability, autism, and epilepsy. medRxiv 2023.03.27.23287689 (2023) doi:10.1101/2023.03.27.23287689
